Metabolomic profiles in NAC1 knockdown versus control OV207 cells
NAC1 Regulates PCK2 Expression and Activates Truncated Gluconeogenesis for Growth Advantage in Ovarian Cancer Cells. Naomi Nakayama, et al. Int J Mol Sci. 2025 Oct;26(19). PMC12524452, F10

Metabolomic profiles in NAC1 knockdown versus control OV207 cells. Truncated gluconeogenesis was suppressed by NAC1 KD. NAC1 knockdown suppressed truncated gluconeogenesis, as evidenced by significantly lower levels of phosphoenolpyruvic acid, 2-phosphoglyceric acid, 3-phosphoglyceric acid, and serine. The values represent means ± SD. PCK2 catalyzes the conversion of OAA to PEP, a key step in the truncated gluconeogenesis pathway. Abbreviations: NAC1, nucleus accumbens-associated protein 1; KD, knockdown; PCK2, phosphoenolpyruvate carboxykinase 2; OAA, oxaloacetate; PEP, phosphoenolpyruvate; SD, standard deviation
